Pathway figure: Natural Product Sugar Biosynthesis and Enzymatic Glycodiversification
Paper: Natural Product Sugar Biosynthesis and Enzymatic Glycodiversification. Christopher J. Thibodeaux, et al. Angew Chem Int Ed Engl. ;47(51):9814-9859. PMC2796923, F3

Caption: a) Conversion of d-glucose to d-mannose (158 → 159) in the biosynthesis of avilamycin by AviX12 – a radical SAM-dependent enzyme. b) Putative function of several radical SAM-dependent enzymes encoded in the neomycin, lividomycin, and paromomycin clusters. c) Methylation at unactivated carbon centers in gentamycin, fortimycin, and moenomycin biosynthesis may be carried out by a group of radical SAM/cobalamin-dependent enzymes. d) Proposed mechanism for Fom3, a radical SAM/cobalamin-dependent enzyme from the fosfomycin biosynthetic pathway of Streptomyces wedmorensis. e) Representative thio-, nitro- and hydroxylamine sugars found in several bacterial natural products. f) Putative involvement of Fms8 in 3,4-didehydroxylation of a fortimycin biosynthetic intermediate and the 2,3,6-trideoxysugar residue (176) found in tobramycin. g) Assembly of the 5-methyl-carboxypyrrole substituent (177) of cloromomycin and coumermycin using non-ribosomal peptide synthase biosynthetic logic. h) Biosynthesis of the unsual sugar substituent (183) in moenomycin. i) Unusual modifications required to synthesize the methyleurekanate moiety (184) of avilamycin A.
